Organism: Shewanella sp. (strain ANA-3)

Sub-pathway: chorismate from D-erythrose 4-phosphate and phosphoenolpyruvate
Step 2 of 7: 3-dehydroquinate synthase, gene aroB (Shewana3_3893), UniProt A0L242, EC 4.2.3.4
  7-phospho-2-dehydro-3-deoxy-D-arabino-heptonate = 3-dehydroquinate + phosphate [RHEA:21968]
  Cofactors: Co(2+), Zn(2+), NAD(+)
  Location: Cytoplasm
  Function: Catalyzes the conversion of 3-deoxy-D-arabino-heptulosonate 7-phosphate (DAHP) to dehydroquinate (DHQ).
  Evidence for the pathway: by sequence model
Step 3 of 7: 3-dehydroquinate dehydratase, gene aroQ (Shewana3_0511), UniProt A0KSI2, EC 4.2.1.10
  3-dehydroquinate = 3-dehydroshikimate + H2O [RHEA:21096]
  Evidence for the pathway: by sequence model
Step 4 of 7: Shikimate dehydrogenase (NADP(+)), gene aroE (Shewana3_0043), UniProt A0KR69, EC 1.1.1.25
  shikimate + NADP(+) = 3-dehydroshikimate + NADPH + H(+) [RHEA:17737]
  Evidence for the pathway: by sequence model
Step 5 of 7: Shikimate kinase, gene aroK (Shewana3_3894), UniProt A0L243, EC 2.7.1.71
  shikimate + ATP = 3-phosphoshikimate + ADP + H(+) [RHEA:13121]
  Cofactors: Mg(2+)
  Location: Cytoplasm
  Function: Catalyzes the specific phosphorylation of the 3-hydroxyl group of shikimic acid using ATP as a cosubstrate.
  Evidence for the pathway: by sequence model
Step 6 of 7: 3-phosphoshikimate 1-carboxyvinyltransferase, gene aroA (Shewana3_1975), UniProt A0KWN7, EC 2.5.1.19
  3-phosphoshikimate + phosphoenolpyruvate => 5-O-(1-carboxyvinyl)-3-phosphoshikimate + phosphate [RHEA:21256]
  Location: Cytoplasm
  Evidence for the pathway: by sequence model
Step 7 of 7: Chorismate synthase, gene aroC (Shewana3_1469), UniProt A0KV84, EC 4.2.3.5
  5-O-(1-carboxyvinyl)-3-phosphoshikimate = chorismate + phosphate [RHEA:21020]
  Cofactors: FMNH2
  Function: Catalyzes the anti-1,4-elimination of the C-3 phosphate and the C-6 proR hydrogen from 5-enolpyruvylshikimate-3-phosphate (EPSP) to yield chorismate, which is the branch point compound that serves as the starting substrate for the three terminal pathways of aromatic amino acid biosynthesis. This reaction introduces a second double bond into the aromatic ring system.
  Evidence for the pathway: by sequence model

Pathway: chorismate biosynthesis (metabolic intermediate biosynthesis) in Shewanella sp. (strain ANA-3).
